SAM_alpha regulon
Roseovarius sp. 217, RegPrecise 3

Biological process: Methionine biosynthesis
Effector: S-adenosylmethionine
Regulator family: RF00521
Regulog: SAM_alpha - Rhodobacterales
Regulator type: RNA regulatory element
Size: 1 genes in 1 operons
Method: comparative genomics reconstruction; positions are relative to the first gene's start codon

Regulated operons:
Operon metY
  Element: AATGCGCGACTGTGG... at -134 (score 58.7)
  metY (ROS217_17025): O-succinylhomoserine sulfhydrylase (EC 2.5.1.48) / O-acetylhomoserine sulfhydrylase (EC 2.5.1.49)
